Organism: Homo sapiens
Type: enzyme
General function: Involved in acetyltransferase activity
Domains: Acetyltransf_2 (PF00797)

## Reactions
Acetyl-CoA+an arylamine = Coenzyme A+an N-acetylarylamine (experimental data)
Paraxanthine = 5-Acetylamino-6-formylamino-3-methyluracil (experimental data; R07940)
reaction R08036 (experimental data)
reaction R08248 (experimental data)
reaction R08250 (experimental data)

## Associated metabolites
Aniline; 3-Aminosalicylic acid

## Gene Ontology
Function: catalytic activity; transferase activity; transferase activity, transferring acyl groups; transferase activity, transferring acyl groups other than amino-acyl groups; acyltransferase activity; acetyltransferase activity
Process: metabolic process

Protein: Arylamine N-acetyltransferase 2 (gene NAT2, UniProt A4Z6U4, HMDBP09129, locus 8p22)